Pathway figure: Integration of mechanical- and ECM-based tumor microenvironment-imposed signals
Paper: Integration of mechanical and ECM microenvironment signals in the determination of cancer stem cell states. Tiina A Jokela, et al. Curr Stem Cell Rep. ;7:39-47. PMC7993397, F1
Text mining of the figure suggests these Homo sapiens genes: PIEZO2, FYN, GRB7, DLC1, PDK1, NF2, RHOA, ILK, AMOT, MST1, LATS1, LATS2, CD44

Caption: Cancer stem cells sense mechanical forces and ECM to activate intracellular signaling through the indicated cell surface receptors. FAK, ILK, RhoA and hippo pathway (YAP/TAZ) are points of integration for these different types of signals that regulate CSC states.
